Capsaicin exerts therapeutic effects by targeting tNOX-SIRT1 axis and augmenting ROS-dependent autophagy in melanoma cancer cells
Capsaicin exerts therapeutic effects by targeting tNOX-SIRT1 axis and augmenting ROS-dependent autophagy in melanoma cancer cells. Atikul Islam, et al. Am J Cancer Res. 2021;11(9):4199-4219. PMC8493390, F8

The graphical illustration of the pathway associated with cytotoxic response of melanoma cells toward capsaicin is shown.
